Organism: Exiguobacterium sp. (strain ATCC BAA-1283 / AT1b)

Sub-pathway: 5-amino-1-(5-phospho-D-ribosyl)imidazole from N(2)-formyl-N(1)-(5-phospho-D-ribosyl)glycinamide
Step 1 of 2: Phosphoribosylformylglycinamidine synthase subunit PurL, gene purL (EAT1b_2229), UniProt C4L299, EC 6.3.5.3
  N(2)-formyl-N(1)-(5-phospho-beta-D-ribosyl)glycinamide + L-glutamine + ATP + H2O = 2-formamido-N(1)-(5-O-phospho-beta-D-ribosyl)acetamidine + L-glutamate + ADP + phosphate + H(+) [RHEA:17129]
  Location: Cytoplasm
  Evidence for the pathway: by sequence model
Step 1 of 2: Phosphoribosylformylglycinamidine synthase subunit PurQ, gene purQ (EAT1b_2228), UniProt C4L298, EC 6.3.5.3, 3.5.1.2
  N(2)-formyl-N(1)-(5-phospho-beta-D-ribosyl)glycinamide + L-glutamine + ATP + H2O = 2-formamido-N(1)-(5-O-phospho-beta-D-ribosyl)acetamidine + L-glutamate + ADP + phosphate + H(+) [RHEA:17129]
  L-glutamine + H2O = L-glutamate + NH4(+) [RHEA:15889]
  Location: Cytoplasm
  Function: Part of the phosphoribosylformylglycinamidine synthase complex involved in the purines biosynthetic pathway. Catalyzes the ATP-dependent conversion of formylglycinamide ribonucleotide (FGAR) and glutamine to yield formylglycinamidine ribonucleotide (FGAM) and glutamate. The FGAM synthase complex is composed of three subunits. PurQ produces an ammonia molecule by converting glutamine to glutamate. PurL transfers the ammonia molecule to FGAR to form FGAM in an ATP-dependent manner. PurS interacts with PurQ and PurL and is thought to assist in the transfer of the ammonia molecule from PurQ to PurL.
  Evidence for the pathway: by sequence model
Step 2 of 2: Phosphoribosylformylglycinamidine cyclo-ligase, gene purM (EAT1b_2231), UniProt C4L2A1, EC 6.3.3.1
  2-formamido-N(1)-(5-O-phospho-beta-D-ribosyl)acetamidine + ATP = 5-amino-1-(5-phospho-beta-D-ribosyl)imidazole + ADP + phosphate + H(+) [RHEA:23032]
  Location: Cytoplasm
  Evidence for the pathway: by sequence model

Sub-pathway: 5-amino-1-(5-phospho-D-ribosyl)imidazole-4-carboxamide from 5-amino-1-(5-phospho-D-ribosyl)imidazole-4-carboxylate
Step 1 of 2: Phosphoribosylaminoimidazole-succinocarboxamide synthase, gene purC (EAT1b_2226), UniProt C4L296, EC 6.3.2.6
  5-amino-1-(5-phospho-D-ribosyl)imidazole-4-carboxylate + L-aspartate + ATP = (2S)-2-[5-amino-1-(5-phospho-beta-D-ribosyl)imidazole-4-carboxamido]succinate + ADP + phosphate + 2 H(+) [RHEA:22628]
  Evidence for the pathway: by sequence model

Pathway: IMP biosynthesis via de novo pathway (purine metabolism) in Exiguobacterium sp. (strain ATCC BAA-1283 / AT1b).
